Metronidazole
Mus musculus, Comparative Toxicogenomics Database, MeSH D008795

Metronidazole results in increased expression of mRNA:
- Abcc3, Abcg8, Slco2b1 (PMID 24657338)

Metronidazole results in decreased expression of mRNA:
- Abcc2, Slc51b (PMID 24657338)

Interactions in context:
- [Vancomycin co-treated with Neomycin co-treated with Ampicillin co-treated with Metronidazole co-treated with Amphotericin B] results in decreased expression of ABCA1 mRNA (PMID 36464106)
- [Vancomycin co-treated with Neomycin co-treated with Ampicillin co-treated with Metronidazole co-treated with Amphotericin B] results in increased expression of ABCB11 mRNA (PMID 36464106)
- [Vancomycin co-treated with Neomycin co-treated with Ampicillin co-treated with Metronidazole co-treated with Amphotericin B] results in increased expression of ABCB1A mRNA (PMID 36464106)
- [Sodium Selenite results in increased abundance of Selenium] inhibits the reaction [[Vancomycin co-treated with Neomycin co-treated with Ampicillin co-treated with Metronidazole co-treated with Amphotericin B] results in increased expression of ABCC2 mRNA] (PMID 36464106)
- [Vancomycin co-treated with Neomycin co-treated with Ampicillin co-treated with Metronidazole co-treated with Amphotericin B] results in increased expression of ABCC2 mRNA (PMID 36464106)
- [Vancomycin co-treated with Neomycin co-treated with Ampicillin co-treated with Metronidazole co-treated with Amphotericin B] results in increased expression of ABCC3 mRNA (PMID 36464106)
- [Sodium Selenite results in increased abundance of Selenium] inhibits the reaction [[Vancomycin co-treated with Neomycin co-treated with Ampicillin co-treated with Metronidazole co-treated with Amphotericin B] results in increased expression of ABCG2 mRNA] (PMID 36464106)
- [Vancomycin co-treated with Neomycin co-treated with Ampicillin co-treated with Metronidazole co-treated with Amphotericin B] results in increased expression of ABCG2 mRNA (PMID 36464106)
- [Sodium Selenite results in increased abundance of Selenium] inhibits the reaction [[Vancomycin co-treated with Neomycin co-treated with Ampicillin co-treated with Metronidazole co-treated with Amphotericin B] results in decreased expression of ABCG5 mRNA] (PMID 36464106)
- [Vancomycin co-treated with Neomycin co-treated with Ampicillin co-treated with Metronidazole co-treated with Amphotericin B] results in decreased expression of ABCG5 mRNA (PMID 36464106)
- [Vancomycin co-treated with Metronidazole co-treated with Ampicillin co-treated with Neomycin] inhibits the reaction [bisphenol A results in decreased expression of ACACA protein] (PMID 37211107)
- [Vancomycin co-treated with Neomycin co-treated with Metronidazole co-treated with elemicin] results in increased expression of ACACA mRNA (PMID 34979169)
- [Vancomycin co-treated with Metronidazole co-treated with Ampicillin co-treated with Neomycin] inhibits the reaction [bisphenol A results in decreased expression of ACACB protein] (PMID 37211107)
- [Vancomycin co-treated with Neomycin co-treated with Metronidazole co-treated with elemicin] results in increased expression of ADIPOQ mRNA (PMID 34979169)
- [Neomycin co-treated with Metronidazole co-treated with Ampicillin co-treated with Vancomycin] inhibits the reaction [Methamphetamine results in decreased expression of CLDN5 mRNA] (PMID 35390362)
- [Neomycin co-treated with Metronidazole co-treated with Ampicillin co-treated with Vancomycin] inhibits the reaction [Methamphetamine results in decreased expression of CLDN5 protein] (PMID 35390362)
- [Ampicillin co-treated with Vancomycin co-treated with Neomycin co-treated with Metronidazole] inhibits the reaction [Dextran Sulfate results in increased expression of CSF2 protein] (PMID 31442584)
- [Ampicillin co-treated with Vancomycin co-treated with Neomycin co-treated with Metronidazole] results in decreased expression of CSF2 protein (PMID 31442584)
- [Sodium Selenite results in increased abundance of Selenium] inhibits the reaction [[Vancomycin co-treated with Neomycin co-treated with Ampicillin co-treated with Metronidazole co-treated with Amphotericin B] results in decreased expression of CYP27A1 mRNA] (PMID 36464106)
- [Vancomycin co-treated with Neomycin co-treated with Ampicillin co-treated with Metronidazole co-treated with Amphotericin B] results in decreased expression of CYP27A1 mRNA (PMID 36464106)
- [Neomycin co-treated with Ampicillin co-treated with Vancomycin co-treated with Metronidazole] inhibits the reaction [Cadmium results in increased expression of CYP7A1 mRNA] (PMID 35934034)
- [Sodium Selenite results in increased abundance of Selenium] inhibits the reaction [[Vancomycin co-treated with Neomycin co-treated with Ampicillin co-treated with Metronidazole co-treated with Amphotericin B] results in decreased expression of CYP7A1 mRNA] (PMID 36464106)
- [Vancomycin co-treated with Metronidazole co-treated with Ampicillin co-treated with Neomycin] inhibits the reaction [bisphenol A results in increased expression of CYP7A1 protein] (PMID 37211107)
- [Vancomycin co-treated with Neomycin co-treated with Ampicillin co-treated with Metronidazole co-treated with Amphotericin B] results in decreased expression of CYP7A1 mRNA (PMID 36464106)
- [Vancomycin co-treated with Neomycin co-treated with Ampicillin co-treated with Metronidazole co-treated with Amphotericin B] results in decreased expression of CYP7B1 mRNA (PMID 36464106)
- [Sodium Selenite results in increased abundance of Selenium] inhibits the reaction [[Vancomycin co-treated with Neomycin co-treated with Ampicillin co-treated with Metronidazole co-treated with Amphotericin B] results in decreased expression of CYP8B1 mRNA] (PMID 36464106)
- [Vancomycin co-treated with Neomycin co-treated with Ampicillin co-treated with Metronidazole co-treated with Amphotericin B] results in decreased expression of CYP8B1 mRNA (PMID 36464106)
- [Sodium Selenite results in increased abundance of Selenium] inhibits the reaction [[Vancomycin co-treated with Neomycin co-treated with Ampicillin co-treated with Metronidazole co-treated with Amphotericin B] results in increased expression of FASN mRNA] (PMID 36464106)
- [Vancomycin co-treated with Neomycin co-treated with Ampicillin co-treated with Metronidazole co-treated with Amphotericin B] results in increased expression of FASN mRNA (PMID 36464106)
- [Vancomycin co-treated with Neomycin co-treated with Metronidazole] inhibits the reaction [elemicin results in increased expression of FASN mRNA] (PMID 34979169)
- [Neomycin co-treated with Ampicillin co-treated with Vancomycin co-treated with Metronidazole] inhibits the reaction [Cadmium results in decreased expression of FGF15 mRNA] (PMID 35934034)
- [Neomycin co-treated with Ampicillin co-treated with Vancomycin co-treated with Metronidazole] inhibits the reaction [Cadmium results in decreased expression of FGF15 protein] (PMID 35934034)
- [Vancomycin co-treated with Neomycin co-treated with Metronidazole] promotes the reaction [Zinc Oxide analog results in increased expression of GCLM protein] (PMID 36535435)
- [Vancomycin co-treated with Metronidazole co-treated with Ampicillin co-treated with Neomycin] inhibits the reaction [bisphenol A results in decreased expression of GPBAR1 protein] (PMID 37211107)
- [Neomycin co-treated with Ampicillin co-treated with Vancomycin co-treated with Metronidazole] inhibits the reaction [Cadmium results in increased expression of GPT protein] (PMID 35934034)
- [Sodium Selenite results in increased abundance of Selenium] inhibits the reaction [[Vancomycin co-treated with Neomycin co-treated with Ampicillin co-treated with Metronidazole co-treated with Amphotericin B] results in increased activity of GPT protein] (PMID 36464106)
- [Vancomycin co-treated with Neomycin co-treated with Ampicillin co-treated with Metronidazole co-treated with Amphotericin B] results in increased activity of GPT protein (PMID 36464106)
- [Vancomycin co-treated with Neomycin co-treated with Metronidazole] inhibits the reaction [elemicin results in increased activity of GPT protein] (PMID 34979169)
- [Sodium Selenite results in increased abundance of Selenium] inhibits the reaction [[Vancomycin co-treated with Neomycin co-treated with Ampicillin co-treated with Metronidazole co-treated with Amphotericin B] results in increased expression of HMGCR mRNA] (PMID 36464106)
- [Vancomycin co-treated with Neomycin co-treated with Ampicillin co-treated with Metronidazole co-treated with Amphotericin B] results in increased expression of HMGCR mRNA (PMID 36464106)
- [Vancomycin co-treated with Neomycin co-treated with Metronidazole] promotes the reaction [Zinc Oxide analog results in increased expression of HMOX1 protein] (PMID 36535435)
- [Vancomycin co-treated with Neomycin co-treated with Metronidazole] promotes the reaction [Zinc Oxide results in increased expression of HTR4 mRNA] (PMID 36535435)
- [Vancomycin co-treated with Neomycin co-treated with Metronidazole] results in increased expression of HTR4 mRNA (PMID 36535435)
- [Gentamicins co-treated with Vancomycin co-treated with Cefoxitin co-treated with Metronidazole] inhibits the reaction [Fluorides results in increased expression of IFNG mRNA] (PMID 37269894)
- [Gentamicins co-treated with Vancomycin co-treated with Cefoxitin co-treated with Metronidazole] inhibits the reaction [Fluorides results in increased expression of IKBKB mRNA] (PMID 37269894)
- [Gentamicins co-treated with Vancomycin co-treated with Cefoxitin co-treated with Metronidazole] inhibits the reaction [Fluorides results in increased expression of IL10 mRNA] (PMID 37269894)
- [Metronidazole co-treated with Ampicillin co-treated with Neomycin] inhibits the reaction [bisphenol S results in increased expression of IL18 protein] (PMID 38908815)
- [Neomycin co-treated with Metronidazole co-treated with Ampicillin co-treated with Vancomycin] inhibits the reaction [Methamphetamine results in increased secretion of IL18 protein] (PMID 35390362)
- [Gentamicins co-treated with Vancomycin co-treated with Cefoxitin co-treated with Metronidazole] inhibits the reaction [Fluorides results in increased expression of IL1B mRNA] (PMID 37269894)
- [Neomycin co-treated with Metronidazole co-treated with Ampicillin co-treated with Vancomycin] inhibits the reaction [Methamphetamine results in increased expression of and results in increased secretion of IL1B protein] (PMID 35390362)
- [Neomycin co-treated with Metronidazole co-treated with Ampicillin co-treated with Vancomycin] inhibits the reaction [Methamphetamine results in increased expression of IL1B mRNA] (PMID 35390362)
- [Ampicillin co-treated with Vancomycin co-treated with Neomycin co-treated with Metronidazole] inhibits the reaction [Dextran Sulfate results in increased expression of IL6 protein] (PMID 31442584)
- [Ampicillin co-treated with Vancomycin co-treated with Neomycin co-treated with Metronidazole] results in decreased expression of IL6 protein (PMID 31442584)
- Dextran Sulfate inhibits the reaction [[Ampicillin co-treated with Vancomycin co-treated with Neomycin co-treated with Metronidazole] results in decreased expression of IL6 protein] (PMID 31442584)
- [Gentamicins co-treated with Vancomycin co-treated with Cefoxitin co-treated with Metronidazole] inhibits the reaction [Fluorides results in increased expression of IL6 mRNA] (PMID 37269894)
- [Neomycin co-treated with Ampicillin co-treated with Vancomycin co-treated with Metronidazole] inhibits the reaction [Cadmium results in increased expression of KRT19 mRNA] (PMID 35934034)
- [Sodium Selenite results in increased abundance of Selenium] inhibits the reaction [[Vancomycin co-treated with Neomycin co-treated with Ampicillin co-treated with Metronidazole co-treated with Amphotericin B] results in increased expression of LDLR mRNA] (PMID 36464106)
- [Vancomycin co-treated with Neomycin co-treated with Ampicillin co-treated with Metronidazole co-treated with Amphotericin B] results in increased expression of LDLR mRNA (PMID 36464106)
- [Vancomycin co-treated with Neomycin co-treated with Metronidazole co-treated with elemicin] results in increased expression of LEP mRNA (PMID 34979169)
- [Sodium Selenite results in increased abundance of Selenium] inhibits the reaction [[Vancomycin co-treated with Neomycin co-treated with Ampicillin co-treated with Metronidazole co-treated with Amphotericin B] results in increased expression of LPIN1 mRNA] (PMID 36464106)
- [Vancomycin co-treated with Neomycin co-treated with Ampicillin co-treated with Metronidazole co-treated with Amphotericin B] results in increased expression of LPIN1 mRNA (PMID 36464106)
- [Vancomycin co-treated with Neomycin co-treated with Metronidazole] inhibits the reaction [elemicin results in increased expression of MLXIP mRNA] (PMID 34979169)
- [Gentamicins co-treated with Vancomycin co-treated with Cefoxitin co-treated with Metronidazole] inhibits the reaction [Fluorides results in increased expression of MYD88 mRNA] (PMID 37269894)
- [Neomycin co-treated with Metronidazole co-treated with Ampicillin co-treated with Vancomycin] inhibits the reaction [Methamphetamine results in increased expression of MYD88 mRNA] (PMID 35390362)
- [Neomycin co-treated with Metronidazole co-treated with Ampicillin co-treated with Vancomycin] inhibits the reaction [Methamphetamine results in increased expression of MYD88 protein] (PMID 35390362)
- [Vancomycin co-treated with Metronidazole co-treated with Ampicillin co-treated with Neomycin] inhibits the reaction [bisphenol A results in decreased expression of NR0B2 protein] (PMID 37211107)
- [Neomycin co-treated with Ampicillin co-treated with Vancomycin co-treated with Metronidazole] inhibits the reaction [Cadmium results in decreased expression of NR1H4 mRNA] (PMID 35934034)
- [Vancomycin co-treated with Metronidazole co-treated with Ampicillin co-treated with Neomycin] inhibits the reaction [bisphenol A results in decreased expression of NR1H4 protein] (PMID 37211107)
- [Neomycin co-treated with Metronidazole co-treated with Ampicillin co-treated with Vancomycin] inhibits the reaction [Methamphetamine results in decreased expression of OCLN mRNA] (PMID 35390362)
- [Neomycin co-treated with Metronidazole co-treated with Ampicillin co-treated with Vancomycin] inhibits the reaction [Methamphetamine results in decreased expression of OCLN protein] (PMID 35390362)
- [Gentamicins co-treated with Vancomycin co-treated with Cefoxitin co-treated with Metronidazole] inhibits the reaction [Fluorides results in increased expression of RELA mRNA] (PMID 37269894)
- [Neomycin co-treated with Metronidazole co-treated with Ampicillin co-treated with Vancomycin] inhibits the reaction [Methamphetamine results in increased expression of RELA mRNA] (PMID 35390362)
- [Neomycin co-treated with Metronidazole co-treated with Ampicillin co-treated with Vancomycin] inhibits the reaction [Methamphetamine results in increased expression of RELA protein] (PMID 35390362)
- [Vancomycin co-treated with Metronidazole co-treated with Ampicillin co-treated with Neomycin] inhibits the reaction [bisphenol A results in increased expression of SCD1 protein] (PMID 37211107)
- [Vancomycin co-treated with Neomycin co-treated with Ampicillin co-treated with Metronidazole co-treated with Amphotericin B] results in increased expression of SLC22A7 mRNA (PMID 36464106)
- [Vancomycin co-treated with Neomycin co-treated with Ampicillin co-treated with Metronidazole co-treated with Amphotericin B] results in increased expression of SQLE mRNA (PMID 36464106)
- [Vancomycin co-treated with Neomycin co-treated with Metronidazole] promotes the reaction [Zinc Oxide analog results in increased expression of SQSTM1 protein] (PMID 36535435)
- [Sodium Selenite results in increased abundance of Selenium] inhibits the reaction [[Vancomycin co-treated with Neomycin co-treated with Ampicillin co-treated with Metronidazole co-treated with Amphotericin B] results in increased expression of SREBF1 mRNA] (PMID 36464106)
- [Vancomycin co-treated with Metronidazole co-treated with Ampicillin co-treated with Neomycin] inhibits the reaction [bisphenol A results in increased expression of SREBF1 protein] (PMID 37211107)
- [Vancomycin co-treated with Neomycin co-treated with Ampicillin co-treated with Metronidazole co-treated with Amphotericin B] results in increased expression of SREBF1 mRNA (PMID 36464106)
- [Vancomycin co-treated with Neomycin co-treated with Ampicillin co-treated with Metronidazole co-treated with Amphotericin B] results in increased expression of SREBF2 mRNA (PMID 36464106)
- [Vancomycin co-treated with Neomycin co-treated with Metronidazole] promotes the reaction [Zinc Oxide results in increased expression of SST mRNA] (PMID 36535435)
- [Vancomycin co-treated with Neomycin co-treated with Metronidazole] results in increased expression of SST mRNA (PMID 36535435)
- [Vancomycin co-treated with Neomycin co-treated with Metronidazole] promotes the reaction [Zinc Oxide results in increased expression of SSTR2 mRNA] (PMID 36535435)
- [Gentamicins co-treated with Vancomycin co-treated with Cefoxitin co-treated with Metronidazole] inhibits the reaction [Fluorides results in increased expression of TGFB1 mRNA] (PMID 37269894)
- [Neomycin co-treated with Metronidazole co-treated with Ampicillin co-treated with Vancomycin] inhibits the reaction [Methamphetamine results in decreased expression of TJP1 mRNA] (PMID 35390362)
- [Neomycin co-treated with Metronidazole co-treated with Ampicillin co-treated with Vancomycin] inhibits the reaction [Methamphetamine results in decreased expression of TJP1 protein] (PMID 35390362)
- [Gentamicins co-treated with Vancomycin co-treated with Cefoxitin co-treated with Metronidazole] inhibits the reaction [Fluorides results in increased expression of TLR2 mRNA] (PMID 37269894)
- [Neomycin co-treated with Metronidazole co-treated with Ampicillin co-treated with Vancomycin] inhibits the reaction [Methamphetamine results in increased expression of TLR4 mRNA] (PMID 35390362)
- [Neomycin co-treated with Metronidazole co-treated with Ampicillin co-treated with Vancomycin] inhibits the reaction [Methamphetamine results in increased expression of TLR4 protein] (PMID 35390362)
- TLR4 gene mutant form results in decreased susceptibility to [Neomycin co-treated with Metronidazole co-treated with Ampicillin co-treated with Vancomycin] (PMID 35390362)
- [Ampicillin co-treated with Vancomycin co-treated with Neomycin co-treated with Metronidazole] inhibits the reaction [Dextran Sulfate results in increased expression of TNF protein] (PMID 31442584)
- [Ampicillin co-treated with Vancomycin co-treated with Neomycin co-treated with Metronidazole] results in decreased expression of TNF protein (PMID 31442584)
- Dextran Sulfate inhibits the reaction [[Ampicillin co-treated with Vancomycin co-treated with Neomycin co-treated with Metronidazole] results in decreased expression of TNF protein] (PMID 31442584)
- [Gentamicins co-treated with Vancomycin co-treated with Cefoxitin co-treated with Metronidazole] inhibits the reaction [Fluorides results in increased expression of TNF mRNA] (PMID 37269894)
- [Neomycin co-treated with Metronidazole co-treated with Ampicillin co-treated with Vancomycin] inhibits the reaction [Methamphetamine results in increased expression of and results in increased secretion of TNF protein] (PMID 35390362)
- [Neomycin co-treated with Metronidazole co-treated with Ampicillin co-treated with Vancomycin] inhibits the reaction [Methamphetamine results in increased expression of TNF mRNA] (PMID 35390362)
- [Gentamicins co-treated with Vancomycin co-treated with Cefoxitin co-treated with Metronidazole] inhibits the reaction [Fluorides results in increased expression of TRAF6 mRNA] (PMID 37269894)
- [Neomycin co-treated with Metronidazole co-treated with Ampicillin co-treated with Vancomycin] inhibits the reaction [Methamphetamine results in increased expression of TRAF6 mRNA] (PMID 35390362)
- [Neomycin co-treated with Metronidazole co-treated with Ampicillin co-treated with Vancomycin] inhibits the reaction [Methamphetamine results in increased expression of TRAF6 protein] (PMID 35390362)
- [Vancomycin co-treated with Neomycin co-treated with Metronidazole] promotes the reaction [Zinc Oxide analog results in increased expression of TXN1 protein] (PMID 36535435)

Effects on cell and tissue processes:
- [Ciprofloxacin co-treated with Metronidazole] inhibits the reaction [Cadmium Chloride results in increased adipose tissue development] (PMID 27634282)
- [Sodium Selenite results in increased abundance of Selenium] inhibits the reaction [[Vancomycin co-treated with Neomycin co-treated with Ampicillin co-treated with Metronidazole co-treated with Amphotericin B] results in increased alkaline phosphatase activity], in Plasma (PMID 36464106)
- [Vancomycin co-treated with Neomycin co-treated with Ampicillin co-treated with Metronidazole co-treated with Amphotericin B] results in increased alkaline phosphatase activity, in Plasma (PMID 36464106)
- [Metronidazole co-treated with Ampicillin co-treated with Neomycin] inhibits the reaction [bisphenol S results in increased apoptotic process], in Colon (PMID 38908815)
- [Metronidazole co-treated with Ampicillin co-treated with Neomycin] inhibits the reaction [[bisphenol S affects arachidonic acid metabolic process] which results in increased abundance of Arachidonic Acid], in Colon (PMID 38908815)
- [Neomycin co-treated with Ampicillin co-treated with Vancomycin co-treated with Metronidazole] inhibits the reaction [[Cadmium affects bile acid metabolic process] which results in increased abundance of Bile Acids and Salts], in Serum (PMID 35934034)
- [Neomycin co-treated with Ampicillin co-treated with Vancomycin co-treated with Metronidazole] inhibits the reaction [[Cadmium affects bile acid metabolic process] which results in increased abundance of Bile Acids and Salts], in Liver (PMID 35934034)
- [Sodium Selenite results in increased abundance of Selenium] inhibits the reaction [[Vancomycin co-treated with Neomycin co-treated with Ampicillin co-treated with Metronidazole co-treated with Amphotericin B] affects bile acid metabolic process], in Plasma (PMID 36464106)
- [Vancomycin co-treated with Neomycin co-treated with Ampicillin co-treated with Metronidazole co-treated with Amphotericin B] affects bile acid metabolic process, in Plasma (PMID 36464106)
- [Ampicillin co-treated with Vancomycin co-treated with Metronidazole co-treated with Neomycin co-treated with Amphotericin B] affects cadmium ion homeostasis, in Liver (PMID 32033263)
- [Neomycin co-treated with Ampicillin co-treated with Vancomycin co-treated with Metronidazole] inhibits the reaction [Cadmium results in increased cell population proliferation], in Bile Ducts (PMID 35934034)
- [Sodium Selenite results in increased abundance of Selenium] inhibits the reaction [[[Vancomycin co-treated with Neomycin co-treated with Ampicillin co-treated with Metronidazole co-treated with Amphotericin B] affects cholesterol metabolic process] which results in increased abundance of Cholesterol], in Hepatocytes (PMID 36464106)
- [Vancomycin co-treated with Neomycin co-treated with Ampicillin co-treated with Metronidazole co-treated with Amphotericin B] affects cholesterol metabolic process, in Hepatocytes (PMID 36464106)
- [[Vancomycin co-treated with Neomycin co-treated with Ampicillin co-treated with Metronidazole co-treated with Amphotericin B] affects cholesterol metabolic process] which results in increased abundance of Cholesterol, in Hepatocytes (PMID 36464106)
- [Neomycin co-treated with Metronidazole co-treated with Ampicillin co-treated with Vancomycin] inhibits the reaction [[Methamphetamine results in decreased intestinal epithelial structure maintenance] which results in decreased establishment of endothelial intestinal barrier], in Colon, Intestinal Mucosa (PMID 35390362)
- [Neomycin co-treated with Metronidazole co-treated with Ampicillin co-treated with Vancomycin] inhibits the reaction [[[Methamphetamine results in decreased intestinal epithelial structure maintenance] which results in decreased establishment of endothelial intestinal barrier] which results in increased secretion of Lipopolysaccharides], in Colon, Intestinal Mucosa (PMID 35390362)
- [Neomycin co-treated with Metronidazole co-treated with Ampicillin co-treated with Vancomycin] inhibits the reaction [Methamphetamine results in decreased homeostasis of number of cells], in Colon, Goblet Cells (PMID 35390362)
- [Neomycin co-treated with Metronidazole co-treated with Ampicillin co-treated with Vancomycin] promotes the reaction [TLR4 gene mutant form inhibits the reaction [Methamphetamine results in decreased homeostasis of number of cells]], in Colon, Goblet Cells (PMID 35390362)
- [Neomycin co-treated with Metronidazole co-treated with Ampicillin co-treated with Vancomycin] inhibits the reaction [Methamphetamine results in increased host-mediated regulation of intestinal microbiota composition], in Feces (PMID 35390362)
- [Neomycin co-treated with Metronidazole co-treated with Ampicillin co-treated with Vancomycin] results in increased host-mediated regulation of intestinal microbiota composition, in Feces (PMID 35390362)
- [Ampicillin co-treated with Vancomycin co-treated with Metronidazole co-treated with Neomycin co-treated with Amphotericin B] inhibits the reaction [[Cadmium results in decreased intestinal epithelial structure maintenance] which results in increased transport of fluorescein isothiocyanate dextran], in Intestines (PMID 32033263)
- [Neomycin co-treated with Metronidazole co-treated with Ampicillin co-treated with Vancomycin] inhibits the reaction [Methamphetamine results in decreased intestinal epithelial structure maintenance], in Colon, Intestinal Mucosa (PMID 35390362)
- [Vancomycin co-treated with Neomycin co-treated with Metronidazole] inhibits the reaction [elemicin results in increased L-aspartate:2-oxoglutarate aminotransferase activity], in Serum (PMID 34979169)
- [Metronidazole co-treated with Ampicillin co-treated with Neomycin] inhibits the reaction [bisphenol S results in increased macrophage migration], in Colon (PMID 38908815)
- [Vancomycin co-treated with Neomycin co-treated with Ampicillin co-treated with Metronidazole] results in decreased negative regulation of meiotic cell cycle, in Epididymis (PMID 39121937)
- [Neomycin co-treated with Metronidazole co-treated with Ampicillin co-treated with Vancomycin] inhibits the reaction [Methamphetamine results in increased negative regulation of mucus secretion], in Colon, Intestinal Mucosa (PMID 35390362)
- [Metronidazole co-treated with Tetracycline co-treated with bismuth tripotassium dicitrate] promotes the reaction [[N-(oxo-5,6-dihydrophenanthridin-2-yl)-N,N-dimethylacetamide hydrochloride results in decreased response to bacterium] which results in increased negative regulation of neutrophil extravasation], in Gastric Mucosa (PMID 20634404)
- [Ampicillin co-treated with Vancomycin co-treated with Neomycin co-treated with Metronidazole] inhibits the reaction [[Dextran Sulfate results in increased prostaglandin biosynthetic process] which results in increased abundance of Dinoprostone], in Colon (PMID 31442584)
- [Ampicillin co-treated with Vancomycin co-treated with Neomycin co-treated with Metronidazole] results in decreased prostaglandin biosynthetic process, in Colon (PMID 31442584)
- [[Ampicillin co-treated with Vancomycin co-treated with Neomycin co-treated with Metronidazole] results in decreased prostaglandin biosynthetic process] which results in decreased abundance of Dinoprostone, in Colon (PMID 31442584)
- [Vancomycin co-treated with Metronidazole co-treated with Ampicillin co-treated with Neomycin] inhibits the reaction [bisphenol A results in increased regulation of triglyceride metabolic process], in Liver (PMID 37211107)
- [Metronidazole co-treated with Tetracycline co-treated with bismuth tripotassium dicitrate] promotes the reaction [N-(oxo-5,6-dihydrophenanthridin-2-yl)-N,N-dimethylacetamide hydrochloride results in decreased response to bacterium], in Gastric Mucosa (PMID 20634404)
- [Metronidazole co-treated with Tetracycline co-treated with bismuth tripotassium dicitrate] results in increased response to xenobiotic stimulus, in Stomach (PMID 20634404)
- [[Metronidazole co-treated with Tetracycline co-treated with bismuth tripotassium dicitrate] results in increased response to xenobiotic stimulus] which results in increased susceptibility to N-(oxo-5,6-dihydrophenanthridin-2-yl)-N,N-dimethylacetamide hydrochloride, in Stomach (PMID 20634404)
- [Vancomycin co-treated with Neomycin co-treated with Ampicillin co-treated with Metronidazole] results in decreased spermatogenesis, in Epididymis (PMID 39121937)
- [Metronidazole co-treated with Ampicillin co-treated with Neomycin] inhibits the reaction [[bisphenol S affects terpene metabolic process] which results in decreased abundance of madecassic acid], in Colon (PMID 38908815)
- [Vancomycin co-treated with Neomycin co-treated with Metronidazole] inhibits the reaction [[elemicin affects triglyceride metabolic process] which results in increased abundance of Triglycerides], in Serum (PMID 34979169)
